Ctss (MGI:MGI:107341)
Organism: Mus musculus
Type: Gene Ontology causal activity model

Annotated activities:
- Ctss acts causally upstream of or within positive regulation of inflammatory response [genetic interaction: PMID 12163455]
- Ctss acts causally upstream of or within proteolysis [direct assay: PMID 11854359]
- Ctss has peptidase activity [direct assay: PMID 11854359]
Other statements:
- Ctss (located in lysosome) [direct assay: PMID 11854359]
- Ctss (located in membrane) [direct assay: PMID 11854359]